Octanoyltransferase (lipB, b0630, UniProt P60720); also called Lipoate-protein ligase B, Lipoyl/octanoyl transferase, Octanoyl-[acyl-carrier-protein]-protein N-octanoyltransferase

Organism: Escherichia coli K-12 MG1655
EC: 2.3.1.181
Location: Cytoplasm (Potential)
General function: Involved in catalytic activity
Specific function: Catalyzes the transfer of endogenously produced octanoic acid from octanoyl-acyl-carrier-protein onto the lipoyl domains of lipoate-dependent enzymes. Lipoyl-ACP can also act as a substrate although octanoyl-ACP is likely to be the physiological substrate

Reactions:
Octanoyl-[acp] + Apoprotein + Protein <=> Protein N6-(octanoyl)lysine + Acyl-carrier protein
Lipoyl-[acp] + Apoprotein <=> Protein N6-(lipoyl)lysine + Acyl-carrier protein
Octanoyl-[acyl-carrier protein] + apoprotein => [acyl carrier protein] + Protein N6-(octanoyl)lysine
Lipoyl-ACP + apoprotein => Protein N6-(lipoyl)lysine + [ACP]
Octanoyl-[acyl-carrier protein] + a [lipoyl-carrier protein]-L-lysine => Hydrogen ion + a holo-[acyl-carrier protein] + Protein N6-(octanoyl)lysine
an acetyl-[acp] + a [lipoyl-carrier protein]-L-lysine => a [lipoyl-carrier protein] N6-octanoyl-L-lysine + Hydrogen ion + a holo-[acyl-carrier protein]
Hydrogen ion + Octanoyl-ACP (n-C8:0ACP) => acyl carrier protein + octanoate (protein bound)

Metabolites:
Hydrogen ion

Gene Ontology:
Component: cell part; cytoplasm; intracellular part
Function: acyltransferase activity; catalytic activity; octanoyltransferase activity; transferase activity; transferase activity, transferring acyl groups; transferase activity, transferring acyl groups other than amino-acyl groups
Process: cellular metabolic process; coenzyme metabolic process; cofactor metabolic process; lipoate biosynthetic process; lipoic acid biosynthetic process; lipoic acid metabolic process; macromolecule metabolic process; macromolecule modification; metabolic process; protein modification process

References:
PMID 9278503, PMID 16738553, PMID 12591875, PMID 8002607, PMID 15642479, PMID 8905232, PMID 8444795, PMID 16342964